Type: phenotype
Organism: Homo sapiens

Targets:
1. [this phenotype] up-regulates IFNG (indirect). PMID 32454942
2. [this phenotype] up-regulates IL1B (indirect). PMID 32454942
3. [this phenotype] up-regulates TNF (indirect). PMID 32454942

Regulator: M1_polarization
Identifier: SIGNOR-PH54